AcoR regulon
Bacillus licheniformis DSM 13, RegPrecise 3

Biological process: Acetoin utilization
Effector: Acetoin
Regulator family: Fis
Regulator locus tag: BLi00853
Regulog: AcoR - Bacillales
Regulator type: Transcription factor
Regulation mode: activator
Size: 1 genes in 1 operons
Method: comparative genomics reconstruction; positions are relative to the first gene's start codon

Regulated operons:
Operon acoA
  Site: GACAAATTGAGACATCTGTCTCGTTTTGTCTC at -140 (score 8)
  acoA (BLi00849): Acetoin dehydrogenase E1 component alpha-subunit (EC 1.2.4.-)
